Mdga2, Mdga1, Nlgn2, Nrxn1 mouse PMID:23358245
GO-CAM causal activity model. Organism: Mus musculus.

Activities:
1. activity of Mdga1 [PMID 23358245]
   occurs in: axon [PMID 23358245]
   is causally upstream of or within presynapse assembly [PMID 23358245]
2. activity of Nlgn2 [PMID 23358245]
   occurs in: axon [PMID 23358245]
   is causally upstream of or within presynapse assembly [PMID 23358245]
3. activity of Mdga1 [PMID 23358245]
   is causally upstream of or within regulation of protein binding [PMID 23358245]
4. activity of Mdga1 [PMID 23358245]
   occurs in: cell surface [PMID 23358245]
5. activity of Nlgn2 [PMID 23358245]
   occurs in: cell surface [PMID 23358245]
6. activity of Mdga1 [PMID 23358245]
   occurs in: dendrite [PMID 23358245]
7. activity of Nlgn2 [PMID 23358245]
   occurs in: dendrite [PMID 23358245]
8. activity of Mdga1 [PMID 23358245]
   is causally upstream of or within inhibitory synapse assembly [PMID 23358245]
9. protein binding, enabled by Mdga1 [PMID 23358245]
10. protein binding, enabled by Mdga2 [PMID 23358245]
11. protein binding, enabled by Nlgn2 [PMID 23358245]
12. protein binding, enabled by Nrxn1 [PMID 23358245]
Other statements:
- Mdga1
- inhibitory synapse assembly
- molecular_function

Gene products: Mdga1, Mdga2, Nlgn2, Nrxn1